Pathway figure: 4‐octyl Itaconate inhibits lipopolysaccharide (LPS)‐induced osteoarthritis via activating Nrf2 signalling pathway
Paper: 4‐octyl Itaconate inhibits lipopolysaccharide (LPS)‐induced osteoarthritis via activating Nrf2 signalling pathway. Qingchen Zhang, et al. J Cell Mol Med. 2022 Mar;26(5):1515-1529. PMC8899168, F7
Text mining of the figure suggests these Homo sapiens genes: GCLC, NQO1, KEAP1

Caption: Schematic diagram of potential protective effects of OI on LPS‐induced inflammatory injury of chondrocytes
